A KEGG ortholog group

[Pathways]
- Neuroactive ligand-receptor interaction (map04080)

[Functional classification]
- KEGG Orthology (KO) > Brite Hierarchies > Protein families: genetic information processing > Membrane trafficking
- KEGG Orthology (KO) > Brite Hierarchies > Protein families: signaling and cellular processes > Exosome
- Membrane trafficking > Autophagy > ER-phagy > Other ER-phagy associated proteins
- Exosome > Exosomal proteins > Exosomal proteins of hepatic cells

Name of this ortholog: membrane-associated progesterone receptor component
KEGG ortholog K17278
Symbol: PGRMC1_2

[Genes in model organisms]
- Homo sapiens (human): PGRMC2, PGRMC1
- Mus musculus (house mouse): Pgrmc1, Pgrmc2
- Drosophila melanogaster (fruit fly): c-cup, CG16957, t-cup, MSBP
- Caenorhabditis elegans (nematode): vem-1
- Saccharomyces cerevisiae (budding yeast): DAP1
- Arabidopsis thaliana (thale cress): MAPR2, MAPR3, MSBP1
- Rattus norvegicus (rat): Pgrmc1, Pgrmc2
- Danio rerio (zebrafish): pgrmc2, pgrmc1
- Schizosaccharomyces pombe (fission yeast): dap1
- Oryza sativa japonica (Japanese rice): 4330110, 4330990, 4332675, 4349045, 4349046

[Cross-references]
- GO: 0005496 0020037
- TC: 9.B.433.1 9.B.433.2

[References]
- Kowalik MK et al. Expression of progesterone receptor membrane component (PGRMC) 1 and 2, serpine mRNA binding protein 1 (SERBP1) and nuclear progesterone receptor (PGR) in the bovine endometrium during the estrous cycle and the first trimester of pregnancy. Reprod Biol 13:15-23 (2013) doi:10.1016/j.repbio.2013.01.170
- Hughes AL et al. Dap1/PGRMC1 binds and regulates cytochrome P450 enzymes. Cell Metab 5:143-9 (2007) doi:10.1016/j.cmet.2006.12.009
